Organism: Homo sapiens
Source: CORUM
Cell line: HEK293T cells
Purification: experimental interaction detection; fluorescence-activated cell sorting
Reference: PMID 10973284

Subunits (2):
- TNFSF13 (TNF superfamily member 13): Tumor necrosis factor ligand superfamily member 13
- TNFRSF13B (TNF receptor superfamily member 13B): Tumor necrosis factor receptor superfamily member 13B

Complex: TNFRSF13B-TNFSF13 complex
APRIL (TNFSF13) acts via binding to the receptor BCMA (TNFRSF17) or binding to the receptor TACI (TNFRSF13B) and stimulates proliferation of primary B and T cells. APRIL competes with TALL1 (BLyS; BAFF; TNFSF13B) for receptor binding, indicating that APRIL and TALL1 bind to the same binding sites of the receptors. Soluble BCMA (TNFRSF17) and TACI (TNFRSF13B) specifically prevent binding of APRIL (TNFSF13) and block APRIL-stimulated proliferation of primary B cells.
Synonyms: APRIL-TACI complex
Functions: tumor necrosis factor receptor superfamily complex; tumor necrosis factor receptor activity; regulation of B cell proliferation; tumor necrosis factor-mediated signaling pathway; regulation of T cell proliferation
